hancockiamide B + reduced [NADPH--hemoprotein reductase] + O2 = hancockiamide C + oxidized [NADPH--hemoprotein reductase] + 2 H2O + H(+)
Rhea reaction RHEA:81127

Left side:
- hancockiamide B: CHEBI:221688; formula C31H34N2O5, charge 0; SMILES COc1cc(C[C@H]2CN(C(C)=O)[C@@H](Cc3ccccc3)CN2C(=O)/C=C/c2ccccc2)cc(OC)c1O
- reduced [NADPH--hemoprotein reductase]: GENERIC:11964; reactive part FMNH2 (CHEBI:57618)
- O2 [dioxygen]: CHEBI:15379; formula O2, charge 0; SMILES O=O
Right side:
- hancockiamide C: CHEBI:221693; formula C31H32N2O5, charge 0; SMILES COc1cc(C[C@H]2CN(C(C)=O)[C@@H](Cc3ccccc3)CN2C(=O)/C=C/c2ccccc2)cc2c1OCO2
- oxidized [NADPH--hemoprotein reductase]: GENERIC:11965; reactive part FMN (CHEBI:58210)
- H(+) [hydron]: CHEBI:15378; formula H, charge 1; SMILES [H+]
- 2 x H2O [water]: CHEBI:15377; formula H2O, charge 0; SMILES O
Reaction SMILES (left to right): COC1=CC(C[C@H]2CN(C(C)=O)[C@@H](CC3=CC=CC=C3)CN2C(=O)/C=C/C2=CC=CC=C2)=CC(OC)=C1O.CC1=C(C)C=C2C(=C1)NC1=C(NC(=O)NC1=O)N2C[C@H](O)[C@H](O)[C@H](O)COP(=O)([O-])[O-].O=O>>COC1=C2\OCO\C2=C/C(C[C@H]2CN(C(C)=O)[C@@H](CC3=CC=CC=C3)CN2C(=O)/C=C/C2=CC=CC=C2)=C\1.CC1=C(C)C=C2C(=C1)/N=C1/C(=O)[N-]C(=O)N=C1N2C[C@H](O)[C@H](O)[C@H](O)COP(=O)([O-])[O-].[H]O[H].[H]O[H].[H+]
Status: approved, chemically balanced.

Enzymes curated in Swiss-Prot (1 proteins, 1 organisms):
- Aspergillus hancockii: Cytochrome P450 monooxygenase hkm5 (P0DUL3; physiological direction left-to-right; experimental; PMID:33242032)

Literature: PMID:33242032
